Caption: Pathways under the regulation of the Mn2+ and fluoride riboswitches. (a) MntA pathway regulated by the Mn2+ riboswitch. In the presence of Mn2+, the MntR protein represses the mntH transporter. This prevents the transport of Mn and also upregulates the supposed efflux pump. The downstream genes of the mntP promoter are transcribed more than Mn. The addition of the MntR protein allows tighter control of the system. In gray ellipses are marked the transporters under the Mn2+ riboswitch control. (b) Fluoride riboswitch. The fluoride riboswitch regulates genes encoding the proteins crcB and eriC. They are vital for transporting fluoride, hydrogen, and chloride ions.
Paper: Bioinformatics and Genomic Analyses of the Suitability of Eight Riboswitches for Antibacterial Drug Targets. Nikolet Pavlova, et al. Antibiotics (Basel). 2022 Sep;11(9):1177. PMC9495176, F7
Pathway figure: Bioinformatics and Genomic Analyses of the Suitability of Eight Riboswitches for Antibacterial Drug Targets
